Organism: Methylorubrum extorquens (strain PA1) (Methylobacterium extorquens)

Sub-pathway: L-tryptophan from chorismate
Step 2 of 5: Anthranilate phosphoribosyltransferase, gene trpD (Mext_4671), UniProt A9W900, EC 2.4.2.18
  N-(5-phospho-beta-D-ribosyl)anthranilate + diphosphate = 5-phospho-alpha-D-ribose 1-diphosphate + anthranilate [RHEA:11768]
  Cofactors: Mg(2+)
  Function: Catalyzes the transfer of the phosphoribosyl group of 5-phosphorylribose-1-pyrophosphate (PRPP) to anthranilate to yield N-(5'-phosphoribosyl)-anthranilate (PRA).
  Evidence for the pathway: by sequence model
Step 5 of 5: Tryptophan synthase alpha chain, gene trpA (Mext_4446), UniProt A9VWE9, EC 4.2.1.20
  (1S,2R)-1-C-(indol-3-yl)glycerol 3-phosphate + L-serine = D-glyceraldehyde 3-phosphate + L-tryptophan + H2O [RHEA:10532]
  Function: The alpha subunit is responsible for the aldol cleavage of indoleglycerol phosphate to indole and glyceraldehyde 3-phosphate.
  Evidence for the pathway: by sequence model

Pathway: L-tryptophan biosynthesis (amino-acid biosynthesis) in Methylorubrum extorquens (strain PA1) (Methylobacterium extorquens).
